A KEGG ortholog group

## Pathways
  ABC transporters (map02010)

## Diseases
  Cone-rod dystrophy and cone dystrophy (H00481)
  Retinitis pigmentosa (H00527)
  Stargardt disease (H00819)
  Age-related macular degeneration (H00821)

## Functional classification
  KEGG Orthology (KO) > Brite Hierarchies > Protein families: signaling and cellular processes > Transporters
  Transporters > ABC transporters, eukaryotic type > ABCA (ABC1) subfamily > ABCA1, 2, 3, 4, 7, 12, 13 subgroups

The ortholog described above: ATP-binding cassette, subfamily A (ABC1), member 4
KEGG ortholog K05644
Symbol: ABCA4

## Genes in model organisms
  Homo sapiens (human): ABCA4
  Mus musculus (house mouse): Abca4
  Rattus norvegicus (rat): Abca4
  Danio rerio (zebrafish): abca4b

## Cross-references
  TC: 3.A.1.211

## References
  Sun H et al. Retinal stimulates ATP hydrolysis by purified and reconstituted ABCR, the photoreceptor-specific ATP-binding cassette transporter responsible for Stargardt disease. J Biol Chem 274:8269-81 (1999) doi:10.1074/jbc.274.12.8269
